PXP1 (SGD:S000000746)
Organism: Saccharomyces cerevisiae S288C
Type: Gene Ontology causal activity model

Annotated activities:
- PXP1 has carbon-carbon lyase activity [PMID 10468558]
- PXP1 has no recorded biological process [GO_REF:0000015]
Other statements:
- PXP1 (located in cytoplasm) [PMID 14562095]
- PXP1 (located in peroxisome) [PMID 27392156]